# S-(1,2-Dichlorovinyl)thiol
KEGG compound C20318
Also called: DCVT

Properties
Formula: C2H2Cl2S
Exact mass: 127.9254
Mol weight: 129.01

Cross-references
PubChem: 163312056
